3,3'-Biflaviolin (cpd17996) in ModelSEED biochemistry

formula C20H8O10, charge -2; SMILES O=C1C(O)=C(C2=C(O)C(=O)c3cc([O-])cc(O)c3C2=O)C(=O)c2c(O)cc([O-])cc21; InChIKey NOKUEYSCIIGRDQ-UHFFFAOYSA-L

Synonyms: 3,3',6,6',8,8'-hexahydroxy-2,2'-binaphthalene-1,1',4,4'-tetraone; 6',8,8'-trihydroxy-1,1',4,4'-tetraoxo-1,1',4,4'-tetrahydro-2,2'-binaphthalene-3,3',6-triolate

KEGG C18013; MetaCyc CPD-10680; ChEBI 77877

Formed in:
- NADPH + O2 + H+ + 2 Flaviolin => 2 H2O + NADP + 3,3'-Biflaviolin (rxn14013, EC 1.14.21.7)
- O2 + 2 H+ + 2 Flaviolin + 2 Reduced-ferredoxins <=> 2 H2O + 3,3'-Biflaviolin + 2 Oxidized-ferredoxins (rxn43741, EC 1.14.19.69)
- O2 + H+ + 2 Flaviolin + 2 reduced [2Fe-2S]-[ferredoxin] <=> 2 H2O + 3,3'-Biflaviolin + 2 oxidized [2Fe-2S]-[ferredoxin] (rxn49734)